Ortholog: werner syndrome ATP-dependent helicase
KEGG ortholog K10900
Symbol: WRN, RECQL2
EC: 5.6.2.4

Pathways
Homologous recombination (map03440)

Diseases
Defects in RecQ helicases (H00296)
Werner syndrome (H01733)

Functional classification
KEGG Orthology (KO) > Brite Hierarchies > Protein families: genetic information processing > DNA replication proteins
KEGG Orthology (KO) > Brite Hierarchies > Protein families: genetic information processing > DNA repair and recombination proteins
Enzymes > 5. Isomerases > 5.6  Isomerases altering macromolecular conformation > 5.6.2  Enzymes altering nucleic acid conformation > 5.6.2.4  DNA 3'-5' helicase
DNA replication proteins > Eukaryotic type > DNA Replication Termination Factors > Other termination factors
DNA repair and recombination proteins > Eukaryotic type > DSBR (double strand breaks repair) > HR (homologous recombination) > RecQ family DNA helicases

Genes in model organisms
Homo sapiens (human): WRN
Mus musculus (house mouse): Wrn
Caenorhabditis elegans (nematode): wrn-1
Arabidopsis thaliana (thale cress): RECQSIM
Rattus norvegicus (rat): Wrn
Danio rerio (zebrafish): wrn
Oryza sativa japonica (Japanese rice): 4337828

References
Kamath-Loeb AS et al. Werner syndrome protein interacts functionally with translesion DNA polymerases. Proc Natl Acad Sci U S A 104:10394-9 (2007) doi:10.1073/pnas.0702513104
